Reaction: methylglyoxal (CHEBI:17158) + glutathione (CHEBI:16856) => (R)-S-lactoylglutathione (CHEBI:15694)

Mechanism proposal 1 (rating 3 of 3): This is the mechanism that occurs with the R enantiomer. The mechanism employed by the enzyme reflects the stereochemistry of the substrate. Both S and R forms of the hemithioacetal bind in the active site, coordinated to the Zn(II) metal in the place of previously coordinated water molecules. The R enantiomer reaction mechanism differs in that it involves two bases (Glu99 and Glu172) as opposed to only one base in the S case (Glu172). The enzyme only works on the hemithioacetal intermediate which is formed by the spontaneous reaction between methylglyoxal and glutathione. Both reaction mechanisms form a cis-ene-diol intermediate coordinated directly to the Zn centre. This intermediate then undergoes keto-enol tautomerisation, assisted by Glu172 in both mechanisms to form the R-2-hydroxyacylglutathione product. Lactoylgutathione lyase I catalyses the first half of the mechanism to detoxify methyl-glyoxyl, where the product of this reaction is relayed to glyoxylase II (M0157) which catalyses the hydrolysis reaction to form D-lactate and glutathione.
Step 1. Spontaneous formation of the lactoylglutathione.
Step 2. Glu99 deprotonates the C3 carbon adjacent to the sulfur atom, resulting in double bond rearrangement and formation of the enol-intermediate.
Step 3. The oxyanion deprotonates Glu99.
Step 4. Glu172B deprotonates the C3 hydroxy group, causing double bond rearrangement and the protonation of C2 from Glu172B.
Chemical components: intermediate terminated, overall product formed, native state of enzyme regenerated, proton relay, native state of cofactor is not regenerated, proton transfer, assisted keto-enol tautomerisation, cofactor used, overall reactant used, intermediate formation, reaction occurs outside the enzyme, atom stereo change
References: (PMID:11603978); (PMID:11076500); (PMID:14641060); (PMID:10521255); (PMID:11076566); (PMID:21310258); (PMID:17513180); (PMID:24369791); (PMID:9705294); (PMID:14556652)

Catalytic residues:
- His127 (His126 in PDB 1qin chain B, CATH 3.10.180.10): metal ligand
- Glu100 (Glu99 in PDB 1qin chain A, CATH 3.10.180.10): hydrogen bond acceptor, hydrogen bond donor, metal ligand, proton acceptor, proton donor
- Glu173 (Glu172 in PDB 1qin chain B, CATH 3.10.180.10): hydrogen bond acceptor, metal ligand, proton acceptor, proton donor, proton relay
- Gln34 (Gln33 in PDB 1qin chain A, CATH 3.10.180.10): metal ligand

The enzyme is lactoylglutathione lyase (EC 4.4.1.5), M-CSA entry 32. Reference protein: GLO1 (Q04760) of Homo sapiens (Human).
Lactoyl-glutathione lyase (or glyoxalase I) is part of the glyoxalase system which catalyses the conversion of acyclic alpha-oxoaldehydes into the corresponding alpha-hydroxyacids. Glyoxalase I catalyses the isomerization of the hemithioacetal (formed spontaneously from alpha-oxoaldehyde and GSH), to S-2-hydroxyacylglutathione (or R) derivatives, therefore decreasing the steady-state concentrations of physiological alpha-oxoaldehydes and associated glycation reactions. Physiological substrates of glyoxalase I are methylglyoxal, glyoxal and other acyclic alpha-oxoaldehydes. This is the first of two steps in the conversion of 2-oxo-aldehydes to the corresponding 2-hydroxycarboxylic acids by way of the glyoxylase system. Methylglyoxal is produced as a by product of the triosephosphate isomerase reaction in glycolysis and, if not removed, is toxic as it reacts readily with with proteins and nucleic acids.
